MNXR110960: nicotianamine:2-oxoglutarate aminotransferase; nicotianamine transaminase

Reaction: 2-oxoglutarate + nicotianamine = 3''-deamino-3''-oxonicotianamine + L-glutamate
Mass and charge balanced.
Compounds:
- 2-oxoglutarate (MNXM1368744; chebi:16810), C5H4O5, charge -2, SMILES O=C([O-])CCC(=O)C(=O)[O-]
- nicotianamine (MNXM732378; chebi:58249), C12H21N3O6, charge 0, SMILES [NH3+][C@@H](CC[NH2+][C@@H](CC[NH+]1CC[C@H]1C(=O)[O-])C(=O)[O-])C(=O)[O-]
- 3''-deamino-3''-oxonicotianamine (MNXM1631; chebi:58685), C12H17N2O7, charge -1, SMILES O=C([O-])C(=O)CC[NH2+][C@@H](CC[NH+]1CC[C@H]1C(=O)[O-])C(=O)[O-]
- L-glutamate (MNXM741173; chebi:29985), C5H8NO4, charge -1, SMILES [NH3+][C@@H](CCC(=O)[O-])C(=O)[O-]
EC numbers: 2.6.1.80 (nicotianamine aminotransferase)

The same reaction in each source database:
- KEGG R07277 (nicotianamine:2-oxoglutarate aminotransferase; nicotianamine transaminase): Nicotianamine + 2-Oxoglutarate <=> 3''-Deamino-3''-oxonicotianamine + L-Glutamate
- MetaCyc 2.6.1.80-RXN: L-nicotianamine + 2-oxoglutarate <=> L-glutamate + 3''-deamino-3''-oxonicotianamine
- Rhea 22104: nicotianamine + 2-oxoglutarate = 3''-deamino-3''-oxonicotianamine + L-glutamate
- ModelSEED rxn05037 (nicotianamine:2-oxoglutarate aminotransferase; nicotianamine transaminase; NAAT; NAAT-I; NAAT-II; NAAT-III; R07277; nicotianamine; nicotianamine aminotransferase; nicotianamine transaminase; nicotianamine:2-oxoglutarate aminotransferase; transaminase): 2-Oxoglutarate + Nicotianamine = L-Glutamate + 3''-Deamino-3''-oxonicotianamine
